Motile Cilia Number/Length, Decreased leads to Cilia Beat Frequency, Decreased
Key event relationship 2448, AOP-Wiki
Upstream event: Motile Cilia Number/Length, Decreased
Downstream event: Cilia Beat Frequency, Decreased

Taxa (evidence): Homo sapiens (high), Danio rerio
Life stages: All life stages
Sex: Mixed

Part of:
- Oxidative Stress Leading to Decreased Lung Function via Decreased FOXJ1 (AOP 425)

Description:
The cilia in the respiratory epithelium beat in a coordinated fashion at a frequency of approximately 10 to 16 Hz, propelling mucus upwards (Joki et al., 1998; Smith et al., 2012). Many factors, including cilia length, number, structure, orientation as well as mucus viscosity, temperature, pH, chemicals, airway surface liquid height, exposure to bacterial and viral pathogens have been shown to affect ciliary function (Clary-Meinesz et al., 1998; Ho et al., 2001b; Jing et al., 2017; Joki et al., 1998; Kanthakumar et al., 1996; Mall, 2008; Smith et al., 2012; Snyder et al., 2017). Alteration from normal physiological conditions and from healthy cilia number/length/structure typically reduces the cilia beat frequency (CBF) (Clary-Meinesz et al., 1998; Jayathilake et al., 2012).

Weight of evidence:
In Chlamydomonas, ciliary motion is directly related to the length of the cilia (Bottier et al., 2018). Similar observations have been made in zebrafish, where modulation of cilia length and number by FOR20 (centrosomal protein 20) deletion/knockdown directly impairs ciliary motility (Xie et al., 2019). There is also a positive correlation between cilia number and CBF in sinusitis patients (Joki et al., 1998), while cilia number, length and orientation correlate positively with mucociliary transport rate in patients with recurrent or longstanding respiratory infections (Toskala et al., 1995; Joki et al., 1998). Comparisons of strips of normal and disrupted ciliated epithelium have shown that CBF is decreased in the latter (Thomas et al., 2009).
Mathematical models and simulations have shown that periciliary liquid and mucus velocity are directly affected by cilia number and length (Lee et al., 2011; Jayathilake et al., 2012; Jayathilake et al., 2015).

Biological plausibility:
Many research groups have shown positive correlations between cilia number/length and ciliary function in studies dating as early as 1995. In some cases, the authors measured mucociliary clearance as the endpoint, thus the evidence does not describe causality between cilia number/length and CBF. However, the commonly held assumption is that reduced ciliary function, i.e., reduced CBF, leads to decreased mucociliary clearance. Based on the evidence, we judge the biological plausibility of this KER as moderate.

Empirical evidence:
Cilia beating frequency analysis in sinusitis patient samples showed a positive correlation between cilia number and CBF (Joki et al., 1998).
Cilia study from patients with recurrent or longstanding respiratory infections demonstrated a correlation between mucociliary transport rate and cilia number, length, and orientation (Toskala et al., 1995).
According to a numerical model formulated by Jayathilake et al., the average periciliary liquid layer (PCL) velocity decreases when cilia are shortened (Jayathilake et al., 2015; Jayathilake et al., 2012).
A study of Chlamydomonas cilia motion concluded that cilia shorter than 4 µm show variable or no periodicity of beating. For cilia longer than 4 µm, the ratio of frequency estimated from body motion to frequency of cilia motion is very close to 1.0, as expected. In short (2 µm, 4 µm) cilia, the ratio was significantly different from 1; apparently, even if the short cilium beats periodically, the frequency of beating is not reliably transmitted to the body motion (Bottier et al., 2018).
In a simulation study by Lee et al., an increase in cilia number increased mucus velocity (Lee et al., 2011).
In zebrafish, deletion or knockdown of FOR20 caused reduced number and length of cilia. Ciliary motility is impaired in animals with reduced FOR20 (Xie et al., 2019).
Cilia beating frequency measurements on normal ciliated or disrupted epithelial strips of tissue revealed lower CBF for tissues with cilia disruptions (Thomas et al., 2009).

Uncertainties and inconsistencies:
Although the majority of studies discuss the effect of shorter cilia on ciliary function, there are also reports on longer than normal cilia impairing cilia function (Jayathilake et al., 2015; Li et al., 2014b). A range of factors other than cilia length and number can influence cilia beat frequency. Often a combination of two or more factors affect ciliary function making it difficult to discern the impact of an individual factor on CBF (Toskala et al., 1995; Xie et al., 2019).

Known modulating factors:
Unknown

Quantitative understanding:
Cilia beating frequency correlates with cilia size and numbers such that higher number of motile cilia with a healthy length show efficient CBF and a reduction of cilia number and/or length results in a proportionate reduction of CBF. In some studies, mucociliary clearance was measured as an indicator of CBF. Based on evidence presented here, we judge the quantitative understanding to be moderate.

Response-response relationship:
A study in nasal mucosa samples from sinusitis patients demonstrated that reduced cilia numbers account for decreased CBF. In normally ciliated samples the CBF was 11.2±3.7 Hz, in samples with some ciliated cells CBF was 8.9±6.3 Hz, and in samples with no detectable cilia CBF was 2.1±3.8 Hz (Joki S. et al., 1998).
Patients with recurrent or longstanding respiratory infections were divided into 3 groups based on mucociliary transport rates (MTR). The group with slowest MTR had the biggest number of non-ciliated columnar cells in the nasal mucosa, and the highest number of short and disoriented cilia. Loss of ciliated cells was seen in 50% of specimens with good MTR (7 to 10.8 mm per minute), in 71% with moderate MTR (3 to 6.9 mm per minute) and in 86% with poor MTR (0 to 2.9 mm per minute). The percentages of short cilia were 1% in the first group, 6% in the second, and 10% in the third. In this study, ciliary disorientation also contributed to the low MTR (Toskala et al., 1995).
Jayathilake et al. developed a two-dimensional numerical model for computing how the length of cilia is affecting fluid flow. In the model, the cilia length was reduced by 5%, 15%, 25%, and 35% from 6 µm while other parameters were kept unchanged. The average periciliary layer (PCL) velocity in stream-wise direction decreases when cilia are shortened. When the cilia are shortened by 10%, the average stream-wise PCL velocity is reduced by about 11%, while the average span-wise PCL velocity is reduced by about 62% (Jayathilake et al., 2012). In a similar study by the same group, the length of cilia was defined as 50%, 60%, 70%, 80%, 90%, 100%, 110%, 120%, 130% and 140% of the length of the healthy cilia (i.e., 6 µm). The mucus velocity reaches its maximum value when the ciliary length is around the length of the healthy cilia (or standard length of 6 µm) (Jayathilake et al., 2015).
Cilia shorter than 4 µm have anomalies in the ciliary beating periodicity. Cilia shorter than 2 µm were never found to beat periodically. Cilia between 2 and 4 µm in length exhibited more variable periodicity. Cilia with lengths between 4 and 12 µm beat periodically with conserved frequency (Bottier et al., 2018).
Mucus velocity increased in concordance with cilia number increase. Mean mucus velocity increased from 26.82 µm/s to 49.53 µm/s when cilia number grew from 10 to 24 (Lee et al., 2011).
FOR20 deletion or knockdown in zebrafish reduced the number and length of cilia. Cilia in FOR20 morphants had impaired ciliary motility. When cilia length was reduced from an average 5.5 µm to an average 3 µm due to FOR20 depletion, about 80% cilia displayed consistently paralyzed or arrhythmically beating pattern (Xie et al., 2019).
Nasal brush biopsy samples from pediatric patients with primary ciliary dyskinesia were analyzed. The median CBF was 13.4 Hz for normal ciliated epithelia, 11.4 Hz for the ciliated edge with minor projections and 8.7 Hz for the ciliated edge with major projections (Thomas et al., 2009).

Time scale:
No data

Feedback loops:
Unknown

References:
Bottier, M., Thomas, K., Dutcher, S., and Bayly, P. (2018). (Preprint) How does cilium length affect beating? bioRxiv, 474346.
Clary-Meinesz, C., Mouroux, J., Cosson, J., Huitorel, P., and Blaive, B. (1998). Influence of external pH on ciliary beat frequency in human bronchi and bronchioles. Eur. Respir. J. 11(2), 330-333.
Ho, J.C., Chan, K.N., Hu, W.H., Lam, W.K., Zheng, L., Tipoe, G.L., et al. (2001). The Effect of Aging on Nasal Mucociliary Clearance, Beat Frequency, and Ultrastructure of Respiratory Cilia. Am. J. Respir. Crit. Care Med. 163(4), 983-988.
Jayathilake, P.G., Le, D.V., Tan, Z., Lee, H.P., and Khoo, B.C. (2015). A numerical study of muco-ciliary transport under the condition of diseased cilia. Comput. Methods Biomech. Biomed. Engin. 18(9), 944-951.
Jayathilake, P.G., Tan, Z., Le, D.V., Lee, H.P., and Khoo, B.C. (2012). Three-dimensional numerical simulations of human pulmonary cilia in the periciliary liquid layer by the immersed boundary method. Comput. Fluids 67, 130-137.
Jing, J.C., Chen, J.J., Chou, L., Wong, B.J.F., and Chen, Z. (2017). Visualization and Detection of Ciliary Beating Pattern and Frequency in the Upper Airway using Phase Resolved Doppler Optical Coherence Tomography. Sci. Rep. 7(1), 8522-8522.
Joki, S., Toskala, E., Saano, V., and Nuutinen, J. (1998). Correlation between ciliary beat frequency and the structure of ciliated epithelia in pathologic human nasal mucosa. Laryngoscope 108(3), 426-430.
Kanthakumar, K., Taylor, G., Cundell, D., Dowling, R., Johnson, M., Cole, P., et al. (1996). The effect of bacterial toxins on levels of intracellular adenosine nucleotides and human ciliary beat frequency. Pulm. Pharmacol. 9(4), 223-230.
Lee, W., Jayathilake, P., Tan, Z., Le, D., Lee, H., and Khoo, B. (2011). Muco-ciliary transport: effect of mucus viscosity, cilia beat frequency and cilia density. Comput. Fluids 49(1), 214-221.
Li, Y.Y., Li, C.W., Chao, S.S., Yu, F.G., Yu, X.M., Liu, J., et al. (2014). Impairment of cilia architecture and ciliogenesis in hyperplastic nasal epithelium from nasal polyps. J. Allergy Clin. Immunol. 134, 1282-1292.
Mall, M.A. (2008). Role of cilia, mucus, and airway surface liquid in mucociliary dysfunction: lessons from mouse models. J. Aerosol Med. Pulm. Drug Deliv. 21, 13-24.
Smith, C.M., Djakow, J., Free, R.C., Djakow, P., Lonnen, R., Williams, G., et al. (2012). ciliaFA: a research tool for automated, high-throughput measurement of ciliary beat frequency using freely available software. Cilia 1, 14.
Snyder, R.J., Hussain, S., Tucker, C.J., Randell, S.H., and Garantziotis, S. (2017). Impaired Ciliogenesis in differentiating human bronchial epithelia exposed to non-Cytotoxic doses of multi-walled carbon Nanotube. Part. Fibre Toxicol. 14, 1-14.
Thomas, B., Rutman, A., and O'Callaghan, C. (2009). Disrupted ciliated epithelium shows slower ciliary beat frequency and increased dyskinesia. Eur. Respir. J. 34, 401-404.
Toskala, E., Nuutinen, J., Rautiainen, M., and Torkkeli, T. (1995). The correlation of mucociliary transport and scanning electron microscopy of nasal mucosa. Acta Otolaryngol. 115, 61-65.
Xie, S., Jin, J., Xu, Z., Huang, Y., Zhang, W., Zhao, L., et al. (2019). Centrosomal protein FOR20 is essential for cilia-dependent development in zebrafish embryos. FASEB J. 33, 3613-3622.